Target: ZDHHC14
Organism: Homo sapiens
Identifier: Q8IZN3
Protein name: Palmitoyltransferase ZDHHC14

Regulation collected from pathway and interaction resources:
- AR (Androgen receptor) regulates transcription of ZDHHC14 [HTRIdb; PMID 20610535]
- FOXP3 (Forkhead box protein P3) regulates transcription of ZDHHC14 [HTRIdb; PMID 20554955]

Intercellular roles and location: intracellular, transmembrane